# Fur regulon

Organism: Paenibacillus sp. JDR-2
Source: RegPrecise 3
Regulator type: Transcription factor
Regulation mode: repressor
Size: 15 genes in 8 operons
Method: comparative genomics reconstruction; positions are relative to the first gene's start codon

Regulated operons:
Operon ywjA
  Site: TATGATAATGATTATCAAC at -137 (score 5.9)
  ywjA (Pjdr2_0424): Multidrug resistance ABC transporter ATP-binding and permease protein
Operon yfiZ-yfhA-yusV
  Sites: GATGATAATATTTCTCACT at -170 (score 5); TTTGATAACGATTCTCATA at -111 (score 5.2)
  yfiZ (Pjdr2_4366): Iron(III) siderophore transport permease
  yfhA (Pjdr2_4367): Iron(III) siderophore transport permease
  yusV (Pjdr2_4368): Iron(III)-siderophore transporter (ATP binding component)
Operon Pjdr2_0481-ykuP
  Sites: ATTGAGAATGGTTATCATG at -315 (score 5.5); ACTGATAATCATTATCAAT at -285 (score 6.4)
  Pjdr2_0481: Hypothetical protein
  ykuP (Pjdr2_0482): Flavodoxin
Operon yhfQ-yfmD-yfmE
  Site: ATTGATAATAATTATCATA at -50 (score 6.1)
  yhfQ (Pjdr2_0383): Putative iron(III) dicitrate-binding lipoprotein
  yfmD (Pjdr2_0382): Iron-dicitrate ABC transporter (permease)
  yfmE (Pjdr2_0381): Iron-dicitrate ABC transporter (permease)
Operon ycgT
  Site: ATTGATAATGATTATCACA at -57 (score 6.1)
  ycgT (Pjdr2_3247): Thioredoxin reductase (EC 1.8.1.9)
Operon fur
  Site: AATTATAATCATTCTAAAT at -77 (score 5.1)
  fur (Pjdr2_1270): Transcriptional regulator for iron transport and metabolism, Fur family
Operon fhuC
  Sites: CCTGAGAACGATTATCATT at -118 (score 5.2); ATTGATAATTGTTATCACG at -88 (score 5.3)
  fhuC (Pjdr2_5637): Ferrichrome transport ATP-binding protein FhuC (TC 3.A.1.14.3)
Operon efeM-efeN-efeU
  Site: ATTGACAATGATTATCATT at -84 (score 6.2)
  efeM (Pjdr2_0995): lipoprotein binding ferrous or ferric iron for transport
  efeN (Pjdr2_0996): iron-dependent peroxidase convert ferric iron into ferrous iron
  efeU (Pjdr2_0997): ferrous ion permease

Biological process: Iron homeostasis
Effector: Iron ion, (Fe2+)
Regulator family: FUR
Regulator locus tag: Pjdr2_2329
Regulog: Fur - Bacillales
